EDC3 (enhancer of mRNA decapping 3 homolog (S. cerevisiae))
Signalling relations curated in SPIKE. Organism: Homo sapiens.

- Interacts with: EDC4 (Y2H) [PMID 17145710]; SFN [PMID 15778465]; DCP2 (Y2H) [PMID 17145710]; DCP1B (Y2H) [PMID 17145710]; DDX6 (Y2H) [PMID 16364915, 17145710]; UPF1 (Y2H) [PMID 17145710]; DCP1A (Y2H) [PMID 16364915, 17145710]; YWHAQ (Y2H) [PMID 17145710, 17353931]; YWHAB (Y2H) [PMID 15324660, 17145710, 17353931]; YWHAG (Y2H) [PMID 15324660, 17145710, 17353931]; ZFP36 (Y2H) [PMID 16364915, 17145710]; YWHAZ (Y2H) [PMID 15161933, 17145710, 17353931]